Organism: Homo sapiens

Regulation collected from pathway and interaction resources:
1. FGF1 (Fibroblast growth factor 1) activates [this gene product] [BioGRID, CellCall, CellChatDB, CellPhoneDB, CellTalkDB, DIP, DLRP, Fantom5, HINT, HPMR, HPRD, ICELLNET, Lit-BM-17, Ramilowski2015, SIGNOR, STRING, Wang, connectomeDB2020, iTALK; PMID 10336501, 10736564, 16597617, 25772309, 8663044, 7680645, 11714710, 1709094, 33961781, 25241761, 1385111]
2. [this gene product] ([this gene product]) activates [this gene product] [HINT, HPRD, HPRD-phos, Kinexus, PhosphoSite, SIGNOR, dbPTM, iPTMnet, phosphoELM; PMID 10918587, 30108871, 32930584, 34670167, 35332283, 36288716, 36697897, 37286607, 8576110, 18670643, 7518429]
3. FGF19 (Fibroblast growth factor 19) activates [this gene product] [CellCall, CellChatDB, CellTalkDB, DIP, DLRP, Fantom5, Guide2Pharma, HPMR, HPRD, ICELLNET, Ramilowski2015, STRING, Wang, connectomeDB2020, iTALK; PMID 16597617, 10525310, 14730967, 22442730, 31529503, 19706524, 25772309]
4. FGF2 (Fibroblast growth factor 2) activates [this gene product] [CellCall, CellChatDB, CellPhoneDB, CellTalkDB, DIP, DLRP, Fantom5, HPMR, HPRD, ICELLNET, Ramilowski2015, SIGNOR, STRING, Wang, connectomeDB2020, iTALK; PMID 16597617, 25772309, 8530375, 8663044, 7680645, 1385111]
5. FOS (Protein c-Fos) acts on [this gene product] [ACSN; PMID 11274345, 12738796, 16393692, 17439715, 18039929, 8545107]
6. JUN (Transcription factor Jun) acts on [this gene product] [ACSN; PMID 11274345, 12738796, 17439715, 18039929, 20506250, 8545107]
7. FGF4 (Fibroblast growth factor 4) activates [this gene product] [CellCall, CellChatDB, CellTalkDB, DLRP, Fantom5, HPMR, HPRD, ICELLNET, Ramilowski2015, SIGNOR, STRING, Wang, connectomeDB2020, iTALK; PMID 16597617, 11486033, 25772309, 8663044, 1385111]
8. FGF23 (Fibroblast growth factor 23) activates [this gene product] [CellCall, CellChatDB, CellTalkDB, Fantom5, HINT, HPMR, ICELLNET, Ramilowski2015, STRING, Wang, connectomeDB2020, iTALK; PMID 16597617, 16081635, 25772309, 37286607]
9. FGF5 (Fibroblast growth factor 5) acts on [this gene product] [CellCall, CellChatDB, CellTalkDB, Fantom5, HPMR, HPRD, ICELLNET, Ramilowski2015, STRING, Wang, connectomeDB2020, iTALK; PMID 16597617, 1385111, 25772309, 8663044]
10. FGF8 (Fibroblast growth factor 8) acts on [this gene product] [CellCall, CellChatDB, CellTalkDB, DLRP, Fantom5, HPMR, HPRD, ICELLNET, Ramilowski2015, Wang, connectomeDB2020, iTALK; PMID 16597617, 10736564, 11486033, 25772309]
11. MAPK12 (Mitogen-activated protein kinase 12) acts on [this gene product] [ACSN; PMID 11274345, 12738796, 15187187, 18039929]
12. SPRY2 (Protein sprouty homolog 2) acts on [this gene product] [ACSN, Wang; PMID 11447289, 11997436, 15173823, 17496910]
13. FGF17 (Fibroblast growth factor 17) activates [this gene product] [CellCall, CellChatDB, CellTalkDB, DLRP, Fantom5, HPRD, ICELLNET, Ramilowski2015, Wang, connectomeDB2020, iTALK; PMID 16597617, 10751172, 25772309]
14. FGF18 (Fibroblast growth factor 18) activates [this gene product] [CellCall, CellChatDB, CellTalkDB, DLRP, Fantom5, HPRD, ICELLNET, Ramilowski2015, STRING, Wang, connectomeDB2020, iTALK; PMID 16597617, 10751172, 25772309]
15. FGF20 (Fibroblast growth factor 20) activates [this gene product] [CellCall, CellChatDB, CellTalkDB, Cellinker, Fantom5, ICELLNET, Ramilowski2015, STRING, Wang, connectomeDB2020, iTALK; PMID 25772309, 15621532, 17]
16. FGF21 (Fibroblast growth factor 21) activates [this gene product] [CellCall, CellTalkDB, Cellinker, Fantom5, Ramilowski2015, STRING, Wang, connectomeDB2020, iTALK; PMID 22442730, 16597617, 22]
17. FGF6 (Fibroblast growth factor 6) activates [this gene product] [CellCall, CellChatDB, CellTalkDB, DLRP, Fantom5, HPMR, HPRD, ICELLNET, Ramilowski2015, SIGNOR, STRING, Wang, connectomeDB2020, iTALK; PMID 16597617, 1385111, 25772309]
18. FGF9 (Fibroblast growth factor 9) acts on [this gene product] [CellCall, CellChatDB, CellTalkDB, DLRP, Fantom5, HPRD, ICELLNET, Ramilowski2015, STRING, Wang, connectomeDB2020, iTALK; PMID 16597617, 25772309, 8663044]
19. CBL (E3 ubiquitin-protein ligase CBL) inhibits [this gene product] [ACSN, Wang; PMID 10514377, 17635922]
20. CBLB (E3 ubiquitin-protein ligase CBL-B) inhibits [this gene product] [ACSN, Wang; PMID 10514377, 17635922]
21. CBLC (E3 ubiquitin-protein ligase CBL-C) inhibits [this gene product] [ACSN, Wang; PMID 10514377, 17635922]
22. FGF16 (Fibroblast growth factor 16) activates [this gene product] [CellCall, CellChatDB, CellTalkDB, DLRP, ICELLNET, LRdb, Ramilowski2015, Wang, connectomeDB2020, iTALK; PMID 16597617, 25772309]
23. EPHA4 (Ephrin type-A receptor 4) acts on [this gene product] [HPRD, PhosphoPoint; PMID 16365308]
24. FGF11 (Fibroblast growth factor 11) acts on [this gene product] [CellTalkDB, DLRP, LRdb, Wang, iTALK; PMID 16597617]
25. FGF12 (Fibroblast growth factor 12) acts on [this gene product] [CellTalkDB, DLRP, LRdb, Wang, iTALK; PMID 16597617]
26. FGF13 (Fibroblast growth factor 13) acts on [this gene product] [CellTalkDB, DLRP, LRdb, Wang, iTALK; PMID 16597617]
27. FGF14 (Fibroblast growth factor 14) acts on [this gene product] [CellTalkDB, DLRP, LRdb, Wang, iTALK; PMID 16597617]
28. FGF3 (Fibroblast growth factor 3) acts on [this gene product] [CellCall, CellTalkDB, Cellinker, Fantom5, HPRD, Ramilowski2015, STRING, Wang, connectomeDB2020, iTALK; PMID 8663044]
29. FGF7 (Fibroblast growth factor 7) acts on [this gene product] [CellCall, CellTalkDB, Cellinker, Fantom5, HPRD, Ramilowski2015, Wang, iTALK; PMID 7680645]
30. GPC3 (Glypican-3) acts on [this gene product] [Cellinker; PMID 32589946]
31. GPC4 (Glypican-4) acts on [this gene product] [Cellinker; PMID 32589946]
32. KL (Klotho) activates [this gene product] [CellChatDB-cofactors, HINT; PMID 37286607]
33. LAIR2 (Leukocyte-associated immunoglobulin-like receptor 2) acts on [this gene product] [Cellinker, Wojtowicz2020; PMID 32822567]
34. LRRTM2 (Leucine-rich repeat transmembrane neuronal protein 2) acts on [this gene product] [Cellinker, Wojtowicz2020; PMID 32822567]
35. PSG7 (Pregnancy-specific beta-1-glycoprotein 7) acts on [this gene product] [Cellinker, Wojtowicz2020; PMID 32822567]
36. PSG9 (Pregnancy-specific beta-1-glycoprotein 9) acts on [this gene product] [Cellinker, Wojtowicz2020; PMID 32822567]
37. SDC2 (Syndecan-2) activates [this gene product] [CellPhoneDB, ICELLNET, Wang; PMID 35922511]
38. TGFBR3 (Transforming growth factor beta receptor type 3) acts on [this gene product] [CellPhoneDB, ICELLNET; PMID 35922511]
39. Signalling regulators without a cited paper, each acts on [this gene product]: FGF10 [DLRP, Wang, iTALK]
40. Signalling regulators without a cited paper, each activates [this gene product]: FGF22 [Wang]; KLB [CellChatDB-cofactors]
41. Signalling regulators without a cited paper, each inhibits [this gene product]: IL17RD [CellChatDB-cofactors]; ITCH, MAPK1, MAPK3, MDM2, NEDD4, NEDD4L, RNF41, SMURF1, SMURF2, SRC, TRAF6, WWP1 [Wang]
42. IKZF1 (DNA-binding protein Ikaros) induces transcription of [this gene product] [ExTRI, NTNU.Curated, TRRUST, DoRothEA confidence D; PMID 11981041, 12169442, 12937159]
43. PAX3 (Paired box protein Pax-3) induces transcription of [this gene product] [GEREDB, SIGNOR; PMID 19100251, 25211658]
44. HNF1A (Hepatocyte nuclear factor 1-alpha) induces transcription of [this gene product] [ExTRI, NTNU.Curated; PMID 12447688]
45. MYC (Myc proto-oncogene protein) induces transcription of [this gene product] [DoRothEA-A, HTRI, HTRIdb, RegNetwork, TRED, DoRothEA confidence A; PMID 12695333]
46. POU1F1 (Pituitary-specific positive transcription factor 1) induces transcription of [this gene product] [ExTRI, NTNU.Curated; PMID 12169442]
47. SP3 (Transcription factor Sp3) induces transcription of [this gene product] [ExTRI, NTNU.Curated; PMID 15475466]
48. hsa-miR-486-3p targets the mRNA of [this gene product] [miRTarBase; PMID 32313144]
49. Small molecules without a cited paper, each acts on [this gene product]: 126941, 176870, 24826799, 3385, 53235510, 6442177, 67462786, 71621331 [CancerDrugsDB]
50. Phosphorylation at Tyr642 by [this gene product] [Reactome, SIGNOR; PMID 18670643]
51. Phosphorylation at Tyr643 by [this gene product] [Reactome, SIGNOR; PMID 18670643]
52. Phosphorylation at Tyr714 by [this gene product] [HPRD, KEA; PMID 10918587, 8576110]
53. Phosphorylation at Tyr754 by [this gene product] [HPRD, KEA, PhosphoSite, Reactome, SIGNOR, phosphoELM; PMID 10918587, 8576110]

Intercellular roles and location: adhesion, cell adhesion, cell surface, extracellular, intracellular, ligand, plasma membrane, plasma membrane transmembrane, receptor, secreted, transmembrane
SIGNOR pathways: Rhabdomyosarcoma
NetPath pathways: Fibroblast growth factor-1 (FGF1)

Target: FGFR4
Identifier: P22455
Protein name: Fibroblast growth factor receptor 4